Dnmbp (MGI:MGI:1917352)
GO-CAM causal activity model. Organism: Mus musculus.

Annotated activities:
- Dnmbp has protein binding; input Evl [physical interaction: PMID 14506234]